Organism: Staphylococcaceae
Source: RegPrecise 3
Regulator type: RNA regulatory element
Genomes: Staphylococcus aureus subsp. aureus N315 (3 genes); Staphylococcus epidermidis ATCC 12228 (3 genes); Staphylococcus haemolyticus JCSC1435 (3 genes); Staphylococcus saprophyticus subsp. saprophyticus ATCC 15305 (3 genes); Staphylococcus carnosus subsp. carnosus TM300 (4 genes); Macrococcus caseolyticus JCSC5402 (3 genes); Staphylococcus capitis SK14 (3 genes)

Regulated gene orthologs, most conserved first:
- gcvT (Aminomethyltransferase (glycine cleavage system T protein) (EC 2.1.2.10)): 7 of 7 genomes (SA1367, SE1222, SH1379, SSP1218, Sca_1161, MCCL_1181, STACA0001_1774)
- gcvP1 (Glycine dehydrogenase [decarboxylating] (glycine cleavage system P1 protein) (EC 1.4.4.2)): 7 of 7 genomes (SA1366, SE1221, SH1380, SSP1219, Sca_1160, MCCL_1180, STACA0001_1773)
- gcvP2 (Glycine dehydrogenase [decarboxylating] (glycine cleavage system P2 protein) (EC 1.4.4.2)): 7 of 7 genomes (SA1365, SE1220, SH1381, SSP1220, Sca_1159, MCCL_1179, STACA0001_1772)

Regulog: Glycine - Staphylococcaceae
Biological process: Glycine metabolism
Effector: Glycine
Regulator family: RF00504
